3-chloroperbenzoic acid
Mus musculus, Comparative Toxicogenomics Database, MeSH C000433

3-chloroperbenzoic acid results in increased activity of protein:
- Odc1 (PMID 2013121)

Interactions in context:
- aleppo tannin inhibits the reaction [3-chloroperbenzoic acid results in increased activity of ODC1 protein] (PMID 7653998)
- Catechin inhibits the reaction [3-chloroperbenzoic acid results in increased activity of ODC1 protein] (PMID 7653998)
- Gallic Acid inhibits the reaction [3-chloroperbenzoic acid results in increased activity of ODC1 protein] (PMID 7653998)
- Hydrolyzable Tannins inhibits the reaction [3-chloroperbenzoic acid results in increased activity of ODC1 protein] (PMID 7653998)
- Iron affects the reaction [3-chloroperbenzoic acid results in increased activity of ODC1 protein] (PMID 7653998)
- Proanthocyanidins inhibits the reaction [3-chloroperbenzoic acid results in increased activity of ODC1 protein] (PMID 7653998)
